Pathway figure: Toward Understanding the Molecular Role of SNX27/Retromer in Human Health and Disease
Paper: Toward Understanding the Molecular Role of SNX27/Retromer in Human Health and Disease. Mintu Chandra, et al. Front Cell Dev Biol. 2021;9:642378. PMC8083963, F1
Text mining of the figure suggests these Homo sapiens genes: SNX27, SNX3, WLS, EGFR

Caption: Overview of SNX27/retromer pathway in metazoan cells. Metazoan retromer is implicated in three distinct endosomal pathways through direct interactions with SNX proteins to form elongated tubules. The SNX27/retromer pathway is specific to metazoans and mediates cargo recycling from endosomes to the plasma membrane. In this pathway, cargoes including β2 adrenergic and glutamate receptors contain PDZ binding motifs recognized by SNX27. In addition, the SNX27 FERM domain binds NPxY motifs found in transmembrane cargoes. SNX-BAR/retromer and SNX3/retromer pathways occur in both yeast and metazoans. SNX-BAR/retromer retrieves cargoes from endosomes to the TGN, while SNX3/retromer is implicated in sorting receptors like Wntless (WLS) from endosomes to the TGN.
